A mathematical model (Saccharomyces cerevisiae)

Compartments: cell (size 1) GO:0005829; extracellular (size 1) GO:0005576

Species
- ADP: in cell; initial 1.29; CHEBI:16761; KEGG C00008
- ATP: in cell; initial 4.29; CHEBI:15422; KEGG C00002
- acetaldehyde: symbol AcAld; in cell; initial 0.178141; CHEBI:15343; KEGG C00084
- 1,3-bisphosphoglycerate: symbol BPG; in cell; initial 0.000736873; CHEBI:16001; KEGG C00236
- dihydroxyacetone phosphate: symbol DHAP; in cell; initial 0.290344; CHEBI:16108; KEGG C00111
- fructose 1,6-bisphosphate: symbol F16bP; in cell; initial 1.1458; CHEBI:28013; KEGG C05378
- fructose 6-phosphate: symbol F6P; in cell; initial 0.0588603; CHEBI:16084; KEGG C05345
- glucose 1-phosphate: symbol G1P; in cell; initial 0.134812; CHEBI:16077
- glycerol 3-phosphate: symbol G3P; in cell; initial 0.0685007; CHEBI:15978; KEGG C00093
- glucose 6-phosphate: symbol G6P; in cell; initial 0.193121; CHEBI:17665; KEGG C00668
- glyceraldehyde 3-phosphate: symbol GAP; in cell; initial 0.0789728; CHEBI:29052; KEGG C00118
- glucose [cell]: symbol GLC; initial 1.57; CHEBI:4167; KEGG C00031
- NAD: in cell; initial 1.50329; CHEBI:15846; KEGG C00003
- 2-phosphoglycerate: symbol P2G; in cell; initial 0.0169345; CHEBI:17835; KEGG C00631
- 3-phosphoglycerate: symbol P3G; in cell; initial 0.117456; CHEBI:17794; KEGG C00197
- phosphoenolpyruvate: symbol PEP; in cell; initial 0.152501; CHEBI:18021; KEGG C00074
- pyruvate: symbol PYR; in cell; initial 0.527118; CHEBI:15361; KEGG C00022
- trehalose 6-phosphate: symbol T6P; in cell; initial 0.02; CHEBI:18283
- UDP: in cell; initial 0.2815; CHEBI:17659
- UTP: in cell; initial 0.6491; CHEBI:46398
- AMP: in cell; initial 0.44; fixed; CHEBI:16027; KEGG C00020
- NADH: in cell; initial 0.0867097; fixed; CHEBI:16908; KEGG C00004
- UDP glucose: symbol UDG; in cell; initial 0.467246; fixed; CHEBI:18066
- acetate: symbol ACE; in cell; initial 55.7501; fixed; CHEBI:30089
- ethanol: symbol EtOH; in cell; initial 55.4726; fixed; CHEBI:16236; KEGG C00469
- fructose 2,6-bisphosphate: symbol F26bP; in cell; initial 0.003; fixed; CHEBI:28602; KEGG C00665
- glucose [extracellular]: symbol GLCx; initial 74; fixed; CHEBI:4167; KEGG C00031
- glycerol: symbol GLY; in cell; initial 0.15; fixed; CHEBI:17754; KEGG C00116
- succinate: symbol SUC; in cell; initial 0; fixed; CHEBI:30031; KEGG C00042
- trehalose: symbol TRH; in cell; initial 0.00384697; fixed; CHEBI:16551; KEGG C01083
- ADH1: in cell; initial 0.0409771; fixed
- ADH5: in cell; initial 0.0010625; fixed
- CDC19: in cell; initial 0.512098; fixed
- ENO1: in cell; initial 0.171593; fixed
- ENO2: in cell; initial 0.493612; fixed
- FBA1: in cell; initial 0.0367018; fixed
- GLK1: in cell; initial 0.0112717; fixed
- GPD1: in cell; initial 0.00170878; fixed
- GPD2: in cell; initial 0.000198351; fixed
- GPM1: in cell; initial 0.1825; fixed
- HOR2: in cell; initial 0.00136837; fixed
- HXK1: in cell; initial 0.00419519; fixed
- HXK2: in cell; initial 0.0153328; fixed
- PDC1: in cell; initial 0.266953; fixed
- PDC5: in cell; initial 0.00308869; fixed
- PDC6: in cell; initial 0.00163522; fixed
- PFK1: in cell; initial 0.0116963; fixed
- PFK2: in cell; initial 0.00975916; fixed
- PGI1: in cell; initial 0.0345727; fixed
- PGK1: in cell; initial 0.0644142; fixed
- PGM1: in cell; initial 0.000815574; fixed; SGD S000001610; UniProt P33401 PGM1
- PGM2: in cell; initial 0.000314672; fixed; SGD S000004711; UniProt P37012 PGM2
- PYK2: in cell; initial 0.00151748; fixed
- RHR2: in cell; initial 0.0127951; fixed
- TDH1: in cell; initial 0.0877162; fixed
- TDH2: in cell; initial 0; fixed
- TDH3: in cell; initial 1.0511; fixed
- TPI1: in cell; initial 0.0735895; fixed
- TPS1: in cell; initial 0.00084812; fixed; SGD S000000330; UniProt Q00764 TPS1
- TPS2: in cell; initial 0.000664963; fixed; SGD S000002481; UniProt P31688 TPS2
- UGP1: in cell; initial 0.00155053; fixed; SGD S000001518; UniProt P32861 UGP1

Reactions
1. alcohol dehydrogenase (biochemical reaction): acetaldehyde + NADH <=> ethanol + NAD
   modifiers: ADH1, ADH5, acetaldehyde, NADH, ethanol, NAD
   rate = cell * rmm_bb(AcAld, NADH, EtOH, NAD, Vmax, Kacald, Kiacald, Knadh, Kinadh, Ketoh, Kietoh, Knad, Kinad, Keq)
   with Vmax = 111.335 mM per second, Ketoh = 17 mM, Kinad = 0.92 mM, Keq = 14492.8, Knad = 0.17 mM, Knadh = 0.11 mM, Kinadh = 0.031 mM, Kacald = 1.11 mM, Kiacald = 1.1 mM, Kietoh = 90 mM
   KEGG R00754, EC 1.1.1.1, GO:0004022
2. adenylate kinase (biochemical reaction): 2 ADP <=> ATP + AMP
   modifiers: ADP, AMP, ATP
   rate = cell * rma(ADP * ADP, AMP * ATP, k, Keq)
   with k = 0.75 per mM per second, Keq = 0.45
   EC 2.7.4.3, GO:0004017, KEGG R00127
3. ATPase (biochemical reaction): ATP => ADP
   modifier: ATP
   rate = cell * imm1_np(ATP, Vmax, Katp)
   with Vmax = 1.13333 mM per second, Katp = 3 mM
   GO:0016887
4. enolase (biochemical reaction): 2-phosphoglycerate <=> phosphoenolpyruvate
   modifiers: ENO1, ENO2, 2-phosphoglycerate, phosphoenolpyruvate
   rate = cell * rmm1(P2G, PEP, Vmax, Kp2g, Kpep, Keq)
   with Vmax = 3.36 mM per second, Kp2g = 0.04 mM, Keq = 6.7, Kpep = 0.5 mM
   KEGG R00658, EC 4.2.1.11, GO:0004634
5. fructosebisphosphate aldolase (biochemical reaction): fructose 1,6-bisphosphate <=> dihydroxyacetone phosphate + glyceraldehyde 3-phosphate
   modifiers: FBA1, fructose 1,6-bisphosphate, dihydroxyacetone phosphate, glyceraldehyde 3-phosphate
   rate = cell * rmm_ub(F16bP, DHAP, GAP, Vmax, Kf16bp, Kdhap, Kgap, Kigap, Keq)
   with Vmax = 1.57817 mM per second, Kf16bp = 0.3 mM, Keq = 0.069 mM, Kdhap = 2 mM, Kgap = 2.4 mM, Kigap = 10 mM
   KEGG R01068, EC 4.1.2.13, GO:0004332
6. glycerol 3-phosphate dehydrogenase (biochemical reaction): dihydroxyacetone phosphate + NADH <=> glycerol 3-phosphate + NAD
   modifiers: ADP (lowers the rate), ATP (lowers the rate), fructose 1,6-bisphosphate (lowers the rate), GPD1, GPD2, dihydroxyacetone phosphate, NADH, glycerol 3-phosphate, NAD
   rate = cell * rmm2_3i(DHAP, NADH, G3P, NAD, F16bP, ATP, ADP, Vmax, Kdhap, Knadh, Kg3p, Knad, Kfbp, Katp, Kadp, Keq)
   with Vmax = 0.783333 mM per second, Knadh = 0.023 mM, Kdhap = 0.54 mM, Keq = 10000, Kfbp = 4.8 mM, Katp = 0.73 mM, Kadp = 2 mM, Knad = 0.93 mM, Kg3p = 1.2 mM
   EC 1.1.1.94, KEGG R00842
7. phosphoglyceromutase (biochemical reaction): 3-phosphoglycerate <=> 2-phosphoglycerate
   modifiers: GPM1, 3-phosphoglycerate, 2-phosphoglycerate
   rate = cell * rmm1(P3G, P2G, Vmax, Kp3g, Kp2g, Keq)
   with Vmax = 43.0833 mM per second, Kp3g = 1.2 mM, Keq = 0.19, Kp2g = 0.08 mM
   EC 5.4.2.1, GO:0004619, KEGG R01518
8. glycerol 3-phosphatase (biochemical reaction): glycerol 3-phosphate => glycerol
   modifiers: HOR2, RHR2, glycerol 3-phosphate
   rate = cell * imm1_np(G3P, Vmax, Kg3p)
   with Vmax = 0.883333 mM per second, Kg3p = 3.5 mM
   EC 3.1.3.21, KEGG R00841
9. hexokinase [GLK1] (biochemical reaction): glucose [cell] + ATP <=> glucose 6-phosphate + ADP
   modifiers: GLK1 (raises the rate), glucose [cell], ATP, glucose 6-phosphate, ADP
   rate = cell * rmm2(GLC, ATP, G6P, ADP, GLK1 * kcat, Kglc, Katp, Kg6p, Kadp, Keq_HXK)
   with kcat = 0.0721 per second, Kglc = 0.0106 mM, Katp = 0.865 mM, Kg6p = 30 mM, Kadp = 0.23 mM
   KEGG R02848, EC 2.7.1.1, GO:0004396
10. hexokinase [HXK1] (biochemical reaction): glucose [cell] + ATP <=> glucose 6-phosphate + ADP
   modifiers: HXK1 (raises the rate), trehalose 6-phosphate (lowers the rate), glucose [cell], ATP, glucose 6-phosphate, ADP
   rate = cell * hxk_t6p(GLC, ATP, G6P, ADP, T6P, HXK1 * kcat, Kglc, Katp, Kg6p, Kadp, Kit6p, Keq_HXK)
   with kcat = 10.2 per second, Kglc = 0.15 mM, Katp = 0.293 mM, Kg6p = 30 mM, Kadp = 0.23 mM, Kit6p = 0.2 mM
   KEGG R02848, EC 2.7.1.1, GO:0004396
11. hexokinase [HXK2] (biochemical reaction): glucose [cell] + ATP <=> glucose 6-phosphate + ADP
   modifiers: HXK2 (raises the rate), trehalose 6-phosphate (lowers the rate), glucose [cell], ATP, glucose 6-phosphate, ADP
   rate = cell * hxk_t6p(GLC, ATP, G6P, ADP, T6P, HXK2 * kcat, Kglc, Katp, Kg6p, Kadp, Kit6p, Keq_HXK)
   with kcat = 63.1 per second, Kglc = 0.2 mM, Katp = 0.195 mM, Kg6p = 30 mM, Kadp = 0.23 mM, Kit6p = 0.04 mM
   KEGG R02848, EC 2.7.1.1, GO:0004396
12. pyruvate decarboxylase (biochemical reaction): pyruvate => acetaldehyde
   modifiers: PDC1, PDC5, PDC6, pyruvate
   rate = cell * hill(PYR, Vmax, Kpyr, nH)
   with Vmax = 14.2967 mM per second, Kpyr = 4.33 mM, nH = 1.9
   KEGG R00636, EC 4.1.1.1, GO:0004737
13. phosphofructokinase (biochemical reaction): ATP + fructose 6-phosphate => ADP + fructose 1,6-bisphosphate
   modifiers: AMP (raises the rate), fructose 2,6-bisphosphate (raises the rate), PFK1, PFK2, fructose 6-phosphate, ATP, fructose 1,6-bisphosphate, ADP
   rate = cell * pfk_keq(F6P, ATP, F16bP, ADP, AMP, F26bP, min(PFK1, PFK2) * kcat, gR, Kf6p, Katp, L0, Ciatp, Kiatp, Camp, Kamp, Cf26, Kf26, Cf16, Kf16, Catp, Kadp, Keq)
   with kcat = 209.6 per second, gR = 5.12, Kf6p = 0.1 mM, Katp = 0.71 mM, L0 = 0.66, Ciatp = 100, Kiatp = 0.65 mM, Camp = 0.0845, Kamp = 0.0995 mM, Cf26 = 0.0174, Kf26 = 0.000682 mM, Cf16 = 0.397, Kf16 = 0.111 mM, Catp = 3, Kadp = 1 mM, Keq = 800
   EC 2.7.1.11, GO:0003872, KEGG R00756
14. phosphoglucose isomerase (biochemical reaction): glucose 6-phosphate <=> fructose 6-phosphate
   modifiers: PGI1, glucose 6-phosphate, fructose 6-phosphate
   rate = cell * rmm1(G6P, F6P, Vmax, Kg6p, Kf6p, Keq)
   with Vmax = 17.6 mM per second, Kg6p = 1.4 mM, Keq = 0.29, Kf6p = 0.3 mM
   KEGG R00771, EC 5.3.1.9, GO:0004347
15. 3-phosphoglycerate kinase (biochemical reaction): ADP + 1,3-bisphosphoglycerate <=> ATP + 3-phosphoglycerate
   modifiers: PGK1, 1,3-bisphosphoglycerate, ADP, 3-phosphoglycerate, ATP
   rate = cell * rmm2(BPG, ADP, P3G, ATP, Vmax, Kbpg, Kadp, Kp3g, Katp, Keq)
   with Vmax = 259.22 mM per second, Keq = 3200, Kp3g = 0.53 mM, Katp = 0.3 mM, Kbpg = 0.003 mM, Kadp = 0.2 mM
   KEGG R01512, EC 2.7.2.3, GO:0004618
16. phosphoglucomutase (biochemical reaction): glucose 6-phosphate <=> glucose 1-phosphate
   modifiers: PGM1, PGM2, glucose 6-phosphate, glucose 1-phosphate
   rate = rescale_TRH * cell * rmm1(G6P, G1P, Vmax, Kg6p, Kg1p, Keq)
   with Vmax = 0.00590833 mM per second, Kg6p = 0.05 mM, Kg1p = 0.023 mM, Keq = 0.1667
   EC 5.4.2.2
17. pyruvate kinase (biochemical reaction): ADP + phosphoenolpyruvate <=> ATP + pyruvate
   modifiers: CDC19, PYK2, phosphoenolpyruvate, ADP, pyruvate, ATP
   rate = cell * rmm2(PEP, ADP, PYR, ATP, Vmax, Kpep, Kadp, Kpyr, Katp, Keq)
   with Vmax = 16.6667 mM per second, Kpep = 0.14 mM, Kadp = 0.53 mM, Keq = 6500, Kpyr = 21 mM, Katp = 1.5 mM
   KEGG R00200, EC 2.7.1.40, GO:0004743
18. glyceraldehyde phosphate dehydrogenase (biochemical reaction): glyceraldehyde 3-phosphate + NAD <=> 1,3-bisphosphoglycerate + NADH
   modifiers: TDH1, TDH2, TDH3, glyceraldehyde 3-phosphate, NAD, 1,3-bisphosphoglycerate, NADH
   rate = cell * rmm2(GAP, NAD, BPG, NADH, Vmax, Kgap, Knad, Kbpg, Knadh, Keq)
   with Vmax = 19.2 mM per second, Kgap = 0.21 mM, Knad = 0.09 mM, Kbpg = 0.0098 mM, Knadh = 0.06 mM, Keq = 0.00533413
   KEGG R01061, EC 1.2.1.12, GO:0004365
19. triosephosphate isomerase (biochemical reaction): dihydroxyacetone phosphate <=> glyceraldehyde 3-phosphate
   modifiers: TPI1, dihydroxyacetone phosphate, glyceraldehyde 3-phosphate
   rate = cell * rma(DHAP, GAP, k, Keq)
   with k = 7500 per second, Keq = 0.045
   KEGG R01015, EC 5.3.1.1, GO:0004807
20. T6P phosphatase (biochemical reaction): trehalose 6-phosphate => trehalose
   modifiers: TPS1, TPS2, trehalose 6-phosphate
   rate = rescale_TRH * cell * imm1_np(T6P, Vmax, Kt6p)
   with Vmax = 0.108333 mM per second, Kt6p = 0.5 mM
   EC 3.1.3.12
21. T6P synthase (biochemical reaction): glucose 6-phosphate + UDP glucose => trehalose 6-phosphate + UDP
   modifiers: TPS1, TPS2, glucose 6-phosphate, UDP glucose
   rate = rescale_TRH * cell * imm2_np(G6P, UDG, Vmax, Kg6p, Kudg)
   with Vmax = 0.02285 mM per second, Kg6p = 3.8 mM, Kudg = 0.886 mM
   EC 2.4.1.15
22. UDP glucose phosphorylase (biochemical reaction): glucose 1-phosphate + UTP => UDP glucose
   modifiers: UGP1, UTP, glucose 1-phosphate, UDP glucose
   rate = rescale_TRH * cell * ugp_fun(UTP, G1P, UDG, Vmax, Kutp, Kiutp, Kg1p, Kiudg)
   with Vmax = 0.613667 mM per second, Kutp = 0.11 mM, Kiutp = 0.11 mM, Kg1p = 0.32 mM, Kiudg = 0.0035 mM
   EC 2.7.7.9
23. acetate branch (biochemical reaction): acetaldehyde + NAD => acetate + NADH
   modifiers: acetaldehyde, NAD
   rate = cell * ima(AcAld * NAD, k)
   with k = 0.0055434 per mM per second
   GO:0006105
24. succinate branch (biochemical reaction): pyruvate + 3 NAD => 0.75 succinate + 3 NADH
   modifiers: pyruvate, NAD
   rate = cell * ima(PYR * NAD, k)
   with k = 0.00549664 per mM per second
   GO:0006105
25. UDP to UTP pseudoreaction (biochemical reaction): UDP + ATP => UTP + ADP
   modifiers: UDP, ATP
   rate = rescale_TRH * cell * ima(UDP * ATP, k)
   with k = 0.00345027 per mM per second
26. glucose transport (transport): glucose [extracellular] <=> glucose [cell]
   modifiers: glucose [extracellular], glucose [cell]
   rate = cell * fd(GLCx, GLC, Vmax, Kglc, Ki)
   with Vmax = 3.35 mM per second, Kglc = 0.9 mM, Ki = 0.91
   GO:0015758

Rules and equations
- AMP = max(sum_AXP - ATP - ADP, 0)
- NADH = max(sum_NAD - NAD, 0)
- UDG = max(sum_UXP - UTP - UDP, 0)
- energy_charge = (ATP + ADP / 2) / sum_AXP
- fit_conc = sqrt(((1 - DHAP * volume * NA / 3496987)^2 + (1 - F16bP * volume * NA / 13800392)^2 + (1 - F6P * volume * NA / 708930)^2 + (1 - G6P * volume * NA / 2326001)^2 + (1 - GAP * volume * NA / 951170)^2 + (1 - GLC * volume * NA / 18909525)^2 + (1 - PEP * volume * NA / 1836769)^2 + (1 - PYR * volume * NA / 6348755)^2 + (1 - sum_PXG * volume * NA / 1618640)^2) / 9)
- sum_PXG = P2G + P3G

Functions
- fd(S, P, V, K, Ki) = V * (S - P) / K / (1 + S / K + P / K + Ki * S / K * P / K)
- rmm2(S1, S2, P1, P2, V, KS1, KS2, KP1, KP2, Keq) = V * (S1 * S2 / (KS1 * KS2) - P1 * P2 / (KS1 * KS2 * Keq)) / ((1 + S1 / KS1 + P1 / KP1) * (1 + S2 / KS2 + P2 / KP2))
- rmm1(S, P, V, KS, KP, Keq) = V * (S / KS - P / (KS * Keq)) / (1 + S / KS + P / KP)
- rmm_ub(S, P1, P2, V, KS, KP1, KP2, KiP2, Keq) = V * (S / KS - P1 * P2 / (KS * Keq)) / (1 + S / KS + P1 / KP1 + P2 / KP2 + S * P2 / (KS * KiP2) + P1 * P2 / (KP1 * KP2))
- rma(S, P, k, Keq) = k * (S - P / Keq)
- hill(S, Vmax, KS, nH) = Vmax * (S / KS)^nH / (1 + (S / KS)^nH)
- rmm_bb(S1, S2, P1, P2, V, KS1, KiS1, KS2, KiS2, KP1, KiP1, KP2, KiP2, Keq) = V * (S1 * S2 / (KS1 * KiS2) - P1 * P2 / (KS1 * KiS2 * Keq)) / (1 + S2 / KiS2 + S1 * KS2 / (KiS2 * KS1) + P1 * KP2 / (KiP2 * KP1) + P2 / KiP2 + S1 * S2 / (KiS2 * KS1) + S2 * P1 * KP2 / (KiS2 * KiP2 * KP1) + S1 * P2 * KS2 / (KiS2 * KiP2 * KS1) + P1 * P2 / (KP1 * KiP2) + S1 * S2 * P1 / (KiS2 * KiP1 * KS1) + S1 * P1 * P2 / (KiS1 * KiP2 * KP1))
- ima(S, k) = k * S
- pfk_keq(F6P, ATP, F16bP, ADP, AMP, F26bP, Vmax, gR, Kf6p, Katp, L0, Ciatp, Kiatp, Camp, Kamp, Cf26, Kf26, Cf16, Kf16, Catp, Kadp, Keq) = Vmax * gR * F6P / Kf6p * ATP / Katp * (1 - F16bP * ADP / (F6P * ATP) / Keq) * (1 + F6P / Kf6p + ATP / Katp + gR * F6P / Kf6p * ATP / Katp + F16bP / Kf16 + ADP / Kadp + gR * F16bP / Kf16 * ADP / Kadp) / ((1 + F6P / Kf6p + ATP / Katp + gR * F6P / Kf6p * ATP / Katp + F16bP / Kf16 + ADP / Kadp + gR * F16bP / Kf16 * ADP / Kadp)^2 + L0 * ((1 + Ciatp * ATP / Kiatp) / (1 + ATP / Kiatp))^2 * ((1 + Camp * AMP / Kamp) / (1 + AMP / Kamp))^2 * ((1 + Cf26 * F26bP / Kf26 + Cf16 * F16bP / Kf16) / (1 + F26bP / Kf26 + F16bP / Kf16))^2 * (1 + Catp * ATP / Katp)^2)
- max(a, b) = (a + b + abs(a - b)) / 2
- imm1_np(S, V, KS) = V * S / KS / (1 + S / KS)
- rmm2_3i(S1, S2, P1, P2, i1, i2, i3, V, KS1, KS2, KP1, KP2, Ki1, Ki2, Ki3, Keq) = V / (KS1 * KS2) * (S1 * S2 - P1 * P2 / Keq) / ((1 + i1 / Ki1 + i2 / Ki2 + i3 / Ki3) * (1 + S1 / KS1 + P1 / KP1) * (1 + S2 / KS2 + P2 / KP2))
- min(a, b) = (a + b - abs(a - b)) / 2
- imm2_np(S1, S2, V, KS1, KS2) = V * S1 * S2 / (KS1 * KS2) / ((1 + S1 / KS1) * (1 + S2 / KS2))
- ugp_fun(UTP, G1P, UDG, Vmax, Kutp, Kiutp, Kg1p, Kiudg) = Vmax * UTP * G1P / (Kutp * Kg1p) / (Kiutp / Kutp + UTP / Kutp + G1P / Kg1p + UTP * G1P / (Kutp * Kg1p) + Kiutp / Kutp * UDG / Kiudg + G1P * UDG / (Kg1p * Kiudg))
- hxk_t6p(S1, S2, P1, P2, I, V, KS1, KS2, KP1, KP2, KI, Keq) = V * (S1 * S2 / (KS1 * KS2) - P1 * P2 / (KS1 * KS2 * Keq)) / ((1 + S1 / KS1 + P1 / KP1 + I / KI) * (1 + S2 / KS2 + P2 / KP2))

Parameters
Keq_HXK = 2000; NA (Avogadro constant) = 6.02214e+20 per mmol; rescale_TRH = 38.8857; sum_AXP = 6.02 mM; sum_NAD = 1.59 mM; sum_UXP = 1.39785 mM; volume = 2e-14 litre

Initial assignments
- ADH1 = 493540 / volume / NA
- ADH5 = 12797 / volume / NA
- ACE = 671469373 / volume / NA
- CDC19 = 6167846 / volume / NA
- DHAP = 3496987 / volume / NA
- EtOH = 668127260 / volume / NA
- ENO1 = 2066714 / volume / NA
- ENO2 = 5945196 / volume / NA
- F16bP = 13800392 / volume / NA
- F6P = 708930 / volume / NA
- FBA1 = 442047 / volume / NA
- G6P = 2326001 / volume / NA
- GAP = 951170 / volume / NA
- GLC = 18909525 / volume / NA
- GPM1 = 2198082 / volume / NA
- GLK1 = 135760 / volume / NA
- G3P = 825042 / volume / NA
- GPD1 = 20581 / volume / NA
- GPD2 = 2389 / volume / NA
- G1P = 1623715 / volume / NA
- HXK1 = 50528 / volume / NA
- HXK2 = 184673 / volume / NA
- HOR2 = 16481 / volume / NA
- PEP = 1836769 / volume / NA
- PYR = 6348755 / volume / NA
- PDC1 = 3215253 / volume / NA
- PDC5 = 37201 / volume / NA
- PDC6 = 19695 / volume / NA
- PFK1 = 140873 / volume / NA
- PFK2 = 117542 / volume / NA
- PGI1 = 416403 / volume / NA
- PGK1 = 775823 / volume / NA
- PYK2 = 18277 / volume / NA
- PGM1 = 9823 / volume / NA
- PGM2 = 3790 / volume / NA
- RHR2 = 154108 / volume / NA
- TRH = 46334 / volume / NA
- TDH1 = 1056478 / volume / NA
- TDH3 = 12659757 / volume / NA
- TPI1 = 886332 / volume / NA
- TPS1 = 10215 / volume / NA
- TPS2 = 8009 / volume / NA
- UGP1 = 18675 / volume / NA

This is Smallbone2013 - Glycolysis in S.cerevisiae - Iteration 07 (BioModels MODEL1303260007).

Organism: Saccharomyces cerevisiae

Smallbone2013 - Glycolysis in S.cerevisiae - Iteration 07
This model is described in the article:
A model of yeast glycolysis based on a consistent kinetic characterization of all its enzymes
Kieran Smallbone, Hanan L. Messiha, Kathleen M. Carroll, Catherine L. Winder, Naglis Malys, Warwick B. Dunn, Ettore Murabito, Neil Swainston, Joseph O. Dada, Farid Khan, Pınar Pir, Evangelos Simeonidis, Irena Spasić, Jill Wishart, Dieter Weichart, Neil W. Hayes, Daniel Jameson, David S. Broomhead, Stephen G. Oliver, Simon J. Gaskell, John E.G. McCarthy, Norman W. Paton, Hans V. Westerhoff, Douglas B. Kell, Pedro Mendes
FEBS Letters (in press)
Abstract:
We present an experimental and computational pipeline for the generation of kinetic models of metabolism, and demonstrate its application to glycolysis in Saccharomyces cerevisiae. Starting from an approximate mathematical model, we employ a “cycle of knowledge” strategy, identifying the steps with most control over flux. Kinetic parameters of the individual isoenzymes within these steps are measured experimentally under a standardised set of conditions. Experimental strategies are applied to establish a set of in vivo concentrations for isoenzymes and metabolites. The data are integrated into a mathematical model that is used to predict a new set of metabolite concentrations and reevaluate the control properties of the system. This bottom-up modelling study reveals that control over the metabolic network most directly involved in yeast glycolysis is more widely distributed than previously thought.